PSMD4 (proteasome (prosome, macropain) 26S subunit, non-ATPase, 4)
Signalling relations curated in SPIKE. Organism: Homo sapiens.

Upstream: ATM regulates (effect not stated) PSMD4 by phosphorylation [Matsuoka 2007, PMID 17525332]
Upstream: ATR regulates (effect not stated) PSMD4 by phosphorylation. Stokes et al (Comb Lab) [Stokes 2007, PMID 18077418]
Interacts with: PRKN (IP) [PMID 15194120]; MSH6 (IP) [PMID 16990800]; NAP1L1 (IP) [PMID 16990800]; PSMC6 (IP) [PMID 16990800]; ID1 [PMID 9235903, 17891176]; RAD23A (IP) [PMID 12970176, 16713569]; RAD23B (IP) [PMID 16713569, 16990800]; PSMA2 (IP) [PMID 16990800]; PSMD4 (IP) [PMID 16990800]; PSMD4 (IP) [PMID 16990800]; PSMD8 (IP) [PMID 16990800]; PSMA7 (IP) [PMID 16990800]; PCNT [PMID 17891176]; RASSF8 (Y2H) [PMID 16189514, 17145710]; UBC [PMID 8570649]; UBQLN2 (IP) [PMID 16713569, 20059542]; UBQLN1 [PMID 17082820]; MYOD1 [PMID 9235903]; PSMB1 (IP) [PMID 16990800]; PELO (IP) [PMID 16990800]; PSMC5 (IP) [PMID 16990800]; PSMC4 (IP) [PMID 16990800]; PSMA3 (IP) [PMID 16990800]; PSMD2 [PMID 16990800]; PSMD11 (IP) [PMID 16990800]
Interacts with: PSMD1 (IP) [PMID 16990800]; PSMA5 (IP) [PMID 16990800]; PSMC2 (IP) [PMID 16990800]; PSMD3 (IP) [PMID 16990800]; PSMA6 (IP) [PMID 16990800]; PSMC1 (IP) [PMID 16990800]; TRAF6 (Y2H) [PMID 14743216, 17145710]; PSMC3 (IP) [PMID 16990800]; UCHL5 [PMID 17139257]; ADRM1 (IP) [PMID 16990800]; HLA-B (Y2H) [PMID 17145710, 17353931]; SREBF2 (Y2H) [PMID 20936779]; PSMD6 (Y2H) [PMID 16990800, 17145710, 17353931]; TCF3 [PMID 9235903]; ELOC (IP) [PMID 16990800]; DCLRE1B (IP) [PMID 16990800]; PSMD10 (Y2H) [PMID 17145710, 17353931]; CSRNP2 (Y2H) [PMID 16189514]; PSMD12 (IP) [PMID 16990800]; PSMB7 (IP) [PMID 16990800]; PSMD13 (IP) [PMID 16990800, 17353931]